# Chlorophyll a Biosynthesis I (SMP0012050, PW012911)

Organism: Arabidopsis thaliana
Category: Metabolite Pathway / Metabolic

## Description
Chlorophyll a is the primary form of chlorophyll in plants. Chlorophylls are pigments that give plants their perceived green colour and are essential for photosynthesis, the process by which light energy is converted into chemical energy. Chlorophyll a, in particular, absorbs energy from wavelengths of violet-blue and orange-red light. Two pathways exist for chlorophyll a biosynthesis whereby geranylgeranyl diphosphate and 3,8-divinyl chlorophyllide a becomes chlorophyll a. Both of these pathways take place in the chloroplast. This is the first pathway of chlorophyll a biosynthesis. The three reactions of the subpathway to synthesize phytyl diphosphate from geranylgeranyl diphosphate are catalyzed by the same enzyme, geranylgeranyl dehydrogenase. This enzyme converts geranylgeranyl diphosphate into dihydrogeranylgeranyl diphosphate, dihydrogeranylgeranyl diphosphate into tetrahydrogeranylgeranyl diphosphate, and tetrahydrogeranylgeranyl diphosphate into phytyl diphosphate. The only reaction in the subpathway to synthesize chlorophyllide a from 3,8-divinyl chlorophyllide a is catalyzed by 3,8-divinyl protochlorophyllide a 8-vinyl-reductase. Lastly, chlorophyll synthetase converts chlorophyllide into chlorophyll a. It requires a magnesium ion as a cofactor.

## Reactions and transport
1. NADPH + Hydrogen Ion + 3,8-divinyl chlorophyllide a => NADP + chlorophyllide a; catalyst: 3,8-divinyl protochlorophyllide a 8-vinyl-reductase (PCB2); EC 1.3.1.75; in chloroplast
2. NADPH + Hydrogen Ion + Geranylgeranyl-PP <=> dihydrogeranylgeranyl diphosphate + NADP; catalyst: geranylgeranyl dehydrogenase (AT1G74470); EC 1.3.1.83; in chloroplast
3. dihydrogeranylgeranyl diphosphate + NADPH + Hydrogen Ion <=> NADP + tetrahydrogeranylgeranyl diphosphate; catalyst: geranylgeranyl dehydrogenase (AT1G74470); in chloroplast
4. NADPH + Hydrogen Ion + tetrahydrogeranylgeranyl diphosphate <=> NADP + Phytyl diphosphate; catalyst: geranylgeranyl dehydrogenase (AT1G74470); in chloroplast
5. Hydrogen Ion + Phytyl diphosphate + chlorophyllide a <=> Chlorophyll a + Pyrophosphate; catalyst: chlorophyll synthetase (G4); EC 2.5.1.62; in chloroplast

## Linked pathways
Pathway: 3,8-divinyl-chlorophyllide a biosynthesis via 3,8-divinyl chlorophyllide a; geranylgeranyl diphosphate biosynthesis via Geranylgeranyl-PP

## Proteins
geranylgeranyl dehydrogenase (AT1G74470, Q9CA67); chlorophyll synthetase (G4, Q38833); 3,8-divinyl protochlorophyllide a 8-vinyl-reductase (PCB2, Q1H537)

## Metabolites
3,8-divinyl chlorophyllide a; Chlorophyll a; Geranylgeranyl-PP; Hydrogen Ion; NADP; NADPH; Phytyl diphosphate; Pyrophosphate; chlorophyllide a; dihydrogeranylgeranyl diphosphate; tetrahydrogeranylgeranyl diphosphate

## References
PMID 9492312, PMID 17991629, PMID 11130712, PMID 27862469, PMID 15632054, PMID 15695432, PMID 11130714, PMID 8552034, PMID 10645728